Caption: Metabolic pathways related to anthranilate, catechol and melanin biosynthesis in recombinant Escherichia coli W3110 trpD9923. Dashed arrows indicate two or more enzyme reactions. Genes in blue colour were overexpressed from plasmids (aroG fbr, tktA and antABC) or the chromosome (MutmelA). GlpD glycerol transporter, Gly glycerol, Gly3P glyceraldehyde-3-phosphate, G6P glucose-6-phosphate, PPP pentose phosphate pathway, E4P d-erythrose 4-phosphate, PEP phosphoenolpyruvate, DAHP 3-deoxy-d-arabino-heptulosonate 7-phosphate, CHA chorismate, l-Trp l-tryptophan
Paper: Biosynthesis of catechol melanin from glycerol employing metabolically engineered Escherichia coli. Alejandra Mejía-Caballero, et al. Microb Cell Fact. 2016;15:161. PMC5034560, Fig. 1
Pathway figure: Metabolic pathways related to anthranilate, catechol and melanin biosynthesis in recombinant Escherichia coli W3110 trpD9923
